Relations of Homo sapiens OR6K2 in Comparative Toxicogenomics Database, through Pathway Commons
This database curates links between chemicals and genes. Its gene-to-gene pairs are inferred by rule, often only because both genes are linked to the same chemical, so the cited papers may not show a direct effect.

OR6K2 is affected by CGP 52608 [PMID 28238834]; benzo[a]pyrene [PMID 27901495]; valproic acid [PMID 29154799].
OR6K2 is in a complex with RORA.